Kctd16: innate immunity interactions
Curated in InnateDB. Organism: Mus musculus.

- Zfp322a interacts with Kctd16 (physical association; Kctd16 dna). chromatin immunoprecipitation array, embryonic stem cell line, PMID 24550733